L3mbtl1 (MGI:MGI:2676663)
GO-CAM causal activity model. Organism: Mus musculus.

Annotated activities:
- L3mbtl1 has histone H1 reader activity [sequence orthology: PMID 19144645]